Organism: Streptococcaceae
Source: RegPrecise 3
Regulator type: Transcription factor
Regulation mode: repressor
Genomes: Lactococcus lactis subsp. cremoris SK11 (2 genes); Lactococcus lactis subsp. lactis Il1403 (2 genes); Streptococcus sanguinis SK36 (2 genes)
Most common sites: AGTGACTACATATTGTTATTATTGAGTGGTCACT, AGTGACAACTCATTAAAATAAAAATGTAGTCACT

Regulated gene orthologs, most conserved first:
- busA (Glycine betaine ABC transporter, ATP-binding protein): 3 of 3 genomes (LACR_1542, L74195, SSA_0386)
- busB (Glycine betaine ABC transporter system, substrate binding and permease protein): 3 of 3 genomes (LACR_1541, L72477, SSA_0385)

Regulog: BusR - Streptococcaceae
Biological process: Betaine utilization
Effector: Betaine
Regulator family: GntR/Others
